Drug: Acetylkitasamycin (JP19)
KEGG drug D01614
Also called: Neo-leucomycin H (TN)

## Properties
  Formula: C41H64NO16R

## Efficacy
  Antibacterial, Protein biosynthesis inhibitor

## Targets
  50S ribosomal subunit

## Pathways of the targets
  Ribosome (ko03010)

## Class
  Antibacterial
  DG01551  Macrolide antibiotic
  DG01876  16-Membered ring macrolide antibiotic

## Classification
  Drug groups > Antibacterial > DG01551  Macrolide antibiotic > DG01876  16-Membered ring macrolide antibiotic > DG01203  Kitasamycin
  Antimicrobials > Antibacterials > Protein biosynthesis inhibitor > Macrolide
  Drugs listed in the Japanese Pharmacopoeia > Chemicals

## Comment
  R: See Acetylkitasamycin
  Same as: C13074
  Chemical structure group: DG01203

## Cross-references
  CAS: 178234-32-7
  PubChem: 7848677
  ChEBI: 31165
